Melatonin (part 4 of 4)
Homo sapiens, Comparative Toxicogenomics Database, MeSH D008550

- Melatonin promotes the reaction [ortho-topolin riboside results in decreased glycolytic process], in A549 Cells (PMID 38325522)
- Melatonin promotes the reaction [ortho-topolin riboside results in decreased glycolytic process], in Lung, Cell Line, Tumor (PMID 38325522)
- [Melatonin co-treated with ortho-topolin riboside] affects guanine metabolic process, in A549 Cells (PMID 38325522)
- [Melatonin co-treated with ortho-topolin riboside] affects guanine metabolic process, in Lung, Cell Line, Tumor (PMID 38325522)
- [[Melatonin co-treated with ortho-topolin riboside] affects guanine metabolic process] which results in decreased abundance of Guanine, in A549 Cells (PMID 38325522)
- [[Melatonin co-treated with ortho-topolin riboside] affects guanine metabolic process] which results in increased abundance of Guanine, in Lung, Cell Line, Tumor (PMID 38325522)
- [Melatonin co-treated with ortho-topolin riboside] affects hypoxanthine metabolic process, in A549 Cells (PMID 38325522)
- [Melatonin co-treated with ortho-topolin riboside] affects hypoxanthine metabolic process, in Lung, Cell Line, Tumor (PMID 38325522)
- [[Melatonin co-treated with ortho-topolin riboside] affects hypoxanthine metabolic process] which affects the abundance of Hypoxanthine, in Lung, Cell Line, Tumor (PMID 38325522)
- [[Melatonin co-treated with ortho-topolin riboside] affects hypoxanthine metabolic process] which results in decreased abundance of Hypoxanthine, in A549 Cells (PMID 38325522)
- [Melatonin co-treated with ortho-topolin riboside] affects inosine metabolic process, in A549 Cells (PMID 38325522)
- [Melatonin co-treated with ortho-topolin riboside] affects inosine metabolic process, in Lung, Cell Line, Tumor (PMID 38325522)
- [[Melatonin co-treated with ortho-topolin riboside] affects inosine metabolic process] which affects the abundance of Inosine, in Lung, Cell Line, Tumor (PMID 38325522)
- [[Melatonin co-treated with ortho-topolin riboside] affects inosine metabolic process] which results in decreased abundance of Inosine, in A549 Cells (PMID 38325522)
- Melatonin inhibits the reaction [cypermethrin results in increased lipid catabolic process], in Neural Crest, Cell Line, Tumor (PMID 27704156)
- Melatonin inhibits the reaction [cyfluthrin results in increased lipid oxidation], in Neural Stem Cells, Cell Line, Tumor (PMID 31330490)
- Melatonin inhibits the reaction [[cyfluthrin results in increased lipid oxidation] which results in increased abundance of Malondialdehyde], in Neural Stem Cells, Cell Line, Tumor (PMID 31330490)
- [bisphenol A affects melatonin metabolic process] which results in decreased abundance of Melatonin, in Colon, Cell Line (PMID 36633214)
- alpha-Tocopherol promotes the reaction [Ascorbic Acid promotes the reaction [Melatonin results in decreased membrane lipid catabolic process]], in Placenta, Mitochondria (PMID 20524970)
- alpha-Tocopherol promotes the reaction [Melatonin results in decreased membrane lipid catabolic process], in Placenta, Mitochondria (PMID 20524970)
- Ascorbic Acid promotes the reaction [Melatonin results in decreased membrane lipid catabolic process], in Placenta, Mitochondria (PMID 10741692, 20524970)
- [Melatonin co-treated with coenzyme Q10 co-treated with vinpocetine] inhibits the reaction [Chlorpyrifos results in increased membrane lipid catabolic process], in Lymphocytes, Cells, Cultured (PMID 26519479)
- Melatonin inhibits the reaction [Aluminum results in increased membrane lipid catabolic process], in Blood Platelets, Membranes (PMID 9510431)
- Melatonin inhibits the reaction [Chlorpyrifos results in increased membrane lipid catabolic process], in Lymphocytes, Cells, Cultured (PMID 26519479)
- Melatonin inhibits the reaction [Copper results in increased membrane lipid catabolic process], in Plasma (PMID 12153445)
- Melatonin inhibits the reaction [[Hydrogen Peroxide co-treated with Sodium Azide] results in increased membrane lipid catabolic process], in Erythrocytes (PMID 19029647)
- Melatonin inhibits the reaction [[Iron co-treated with Ascorbic Acid] results in increased membrane lipid catabolic process], in Spermatozoa (PMID 10690761)
- Melatonin results in decreased membrane lipid catabolic process, in Skin, Fibroblasts, Cells, Cultured (PMID 11390204)
- Melatonin results in decreased membrane lipid catabolic process, in Blood Platelets, Membranes (PMID 8904762)
- Melatonin results in decreased membrane lipid catabolic process, in Placenta, Mitochondria (PMID 10741692, 20524970)
- Melatonin results in decreased membrane lipid catabolic process, in Erythrocytes (PMID 12887653)
- Melatonin inhibits the reaction [Cadmium affects mitochondrion organization], in Hep G2 Cells, Mitochondria (PMID 25159133)
- Melatonin inhibits the reaction [Cadmium Chloride affects mitochondrion organization], in Hep G2 Cells, Mitochondria (PMID 25159133)
- sirtinol inhibits the reaction [Melatonin inhibits the reaction [Cadmium affects mitochondrion organization]], in Hep G2 Cells, Mitochondria (PMID 25159133)
- sirtinol inhibits the reaction [Melatonin inhibits the reaction [Cadmium Chloride affects mitochondrion organization]], in Hep G2 Cells, Mitochondria (PMID 25159133)
- Melatonin inhibits the reaction [[bisphenol A affects mitotic cell cycle process] which results in decreased mitotic G1 phase], in Colon, Cell Line (PMID 36633214)
- Melatonin results in increased negative regulation of activation-induced cell death of T cells, in CD4-Positive T-Lymphocytes (PMID 20181888)
- Melatonin results in increased negative regulation of blood circulation, in Kidney (PMID 21148765)
- Phentolamine inhibits the reaction [Melatonin results in increased negative regulation of blood circulation], in Kidney (PMID 21148765)
- Melatonin results in increased negative regulation of calcineurin-NFAT signaling cascade, in CD4-Positive T-Lymphocytes (PMID 20181888)
- Melatonin results in increased negative regulation of cell migration, in Gastric Mucosa, Cell Line, Tumor (PMID 34973135)
- Melatonin results in increased negative regulation of cell migration, in HCT116 Cells, Intestine, Large, Cell Line, Tumor (PMID 37755321)
- Melatonin inhibits the reaction [cyfluthrin results in increased negative regulation of cell population proliferation], in Neural Stem Cells, Cell Line, Tumor (PMID 31330490)
- Melatonin inhibits the reaction [Hydrogen Peroxide results in increased negative regulation of cell population proliferation], in Retinal Pigment Epithelium, Cell Line (PMID 30404999)
- Melatonin inhibits the reaction [Indican results in increased negative regulation of cell population proliferation], in Mesenchymal Stem Cells, Cells, Cultured (PMID 29734669)
- Melatonin promotes the reaction [Pioglitazone inhibits the reaction [Indican results in increased negative regulation of cell population proliferation]], in Mesenchymal Stem Cells, Cells, Cultured (PMID 29734669)
- Melatonin results in increased negative regulation of cell population proliferation, in Gastric Mucosa, Cell Line, Tumor (PMID 34973135)
- Pioglitazone promotes the reaction [Melatonin inhibits the reaction [Indican results in increased negative regulation of cell population proliferation]], in Mesenchymal Stem Cells, Cells, Cultured (PMID 29734669)
- PRNP protein promotes the reaction [Melatonin promotes the reaction [Pioglitazone inhibits the reaction [Indican results in increased negative regulation of cell population proliferation]]], in Mesenchymal Stem Cells, Cells, Cultured (PMID 29734669)
- PRNP protein promotes the reaction [Pioglitazone promotes the reaction [Melatonin inhibits the reaction [Indican results in increased negative regulation of cell population proliferation]]], in Mesenchymal Stem Cells, Cells, Cultured (PMID 29734669)
- Melatonin inhibits the reaction [TGFB1 protein results in increased negative regulation of epithelial cell migration], in Gastric Mucosa, Cell Line, Tumor, Decellularized Extracellular Matrix (PMID 34973135)
- Melatonin results in increased negative regulation of epithelial cell migration, in Gastric Mucosa, Cell Line, Tumor, Decellularized Extracellular Matrix (PMID 34973135)
- Melatonin affects the reaction [Cisplatin results in increased negative regulation of mitotic cell cycle], in Hep G2 Cells (PMID 24799992)
- Melatonin inhibits the reaction [cypermethrin results in increased nitric oxide biosynthetic process], in Neural Crest, Cell Line, Tumor (PMID 27704156)
- Melatonin inhibits the reaction [[Glyphosate affects nitric oxide metabolic process] which results in increased abundance of Nitric Oxide], in Neurons, Cell Line, Tumor (PMID 31874349)
- [Melatonin co-treated with ortho-topolin riboside] affects organic acid metabolic process, in A549 Cells (PMID 38325522)
- [Melatonin co-treated with ortho-topolin riboside] affects organic acid metabolic process, in Lung, Cell Line, Tumor (PMID 38325522)
- [[Melatonin co-treated with ortho-topolin riboside] affects organic acid metabolic process] which results in decreased abundance of aminomalonic acid, in A549 Cells (PMID 38325522)
- [[Melatonin co-treated with ortho-topolin riboside] affects organic acid metabolic process] which results in decreased abundance of fumaric acid, in A549 Cells (PMID 38325522)
- [[Melatonin co-treated with ortho-topolin riboside] affects organic acid metabolic process] which results in decreased abundance of fumaric acid, in Lung, Cell Line, Tumor (PMID 38325522)
- [[Melatonin co-treated with ortho-topolin riboside] affects organic acid metabolic process] which results in decreased abundance of Lactic Acid, in A549 Cells (PMID 38325522)
- [[Melatonin co-treated with ortho-topolin riboside] affects organic acid metabolic process] which results in decreased abundance of Lactic Acid, in Lung, Cell Line, Tumor (PMID 38325522)
- [[Melatonin co-treated with ortho-topolin riboside] affects organic acid metabolic process] which results in decreased abundance of malic acid, in A549 Cells (PMID 38325522)
- [[Melatonin co-treated with ortho-topolin riboside] affects organic acid metabolic process] which results in decreased abundance of malic acid, in Lung, Cell Line, Tumor (PMID 38325522)
- [[Melatonin co-treated with ortho-topolin riboside] affects organic acid metabolic process] which results in decreased abundance of Phosphoenolpyruvate, in Lung, Cell Line, Tumor (PMID 38325522)
- [[Melatonin co-treated with ortho-topolin riboside] affects organic acid metabolic process] which results in decreased abundance of Succinic Acid, in Lung, Cell Line, Tumor (PMID 38325522)
- Melatonin inhibits the reaction [[Glucose co-treated with Deferoxamine] results in increased peptidase activator activity involved in apoptotic process], in Retinal Pigment Epithelium, Cell Line (PMID 33962019)
- Melatonin inhibits the reaction [[ESR1 protein results in increased susceptibility to Estradiol] which results in increased positive regulation of apoptotic process], in Hepatocytes, Cell Line, Tumor (PMID 29134746)
- Melatonin results in increased positive regulation of apoptotic process, in HCT116 Cells, Intestine, Large, Cell Line, Tumor (PMID 37755321)
- MIR532 promotes the reaction [Melatonin results in increased positive regulation of apoptotic process], in HCT116 Cells, Intestine, Large, Cell Line, Tumor (PMID 37755321)
- Melatonin inhibits the reaction [Cadmium Chloride results in increased positive regulation of cell death], in Hep G2 Cells (PMID 25159133)
- Melatonin inhibits the reaction [Cadmium results in increased positive regulation of cell death], in Hep G2 Cells (PMID 25159133)
- sirtinol inhibits the reaction [Melatonin inhibits the reaction [Cadmium Chloride results in increased positive regulation of cell death]], in Hep G2 Cells (PMID 25159133)
- sirtinol inhibits the reaction [Melatonin inhibits the reaction [Cadmium results in increased positive regulation of cell death]], in Hep G2 Cells (PMID 25159133)
- Melatonin inhibits the reaction [bisphenol A results in increased positive regulation of cell population proliferation], in MCF-7 Cells, Spheroids, Cellular (PMID 27551335)
- Melatonin inhibits the reaction [bisphenol A results in increased positive regulation of cell population proliferation], in Mammary Glands, Human, Cell Line, Tumor (PMID 29330934)
- Melatonin inhibits the reaction [Estradiol results in increased positive regulation of cell population proliferation], in MCF-7 Cells, Spheroids, Cellular (PMID 27551335)
- Melatonin results in decreased positive regulation of cell population proliferation, in MCF-7 Cells, Spheroids, Cellular (PMID 27551335)
- Melatonin results in increased positive regulation of cell population proliferation, in Retinal Pigment Epithelium, Cell Line (PMID 30404999)
- Melatonin results in increased positive regulation of cell population proliferation, in Mesenchymal Stem Cells, Cells, Cultured (PMID 29734669)
- Melatonin inhibits the reaction [Indican results in increased positive regulation of cellular senescence], in Mesenchymal Stem Cells, Cells, Cultured (PMID 29734669)
- [Melatonin results in increased susceptibility to Pioglitazone] inhibits the reaction [Indican results in increased positive regulation of cellular senescence], in Mesenchymal Stem Cells, Cells, Cultured (PMID 29734669)
- Pioglitazone promotes the reaction [Melatonin inhibits the reaction [Indican results in increased positive regulation of cellular senescence]], in Mesenchymal Stem Cells, Cells, Cultured (PMID 29734669)
- PRNP protein promotes the reaction [[Melatonin results in increased susceptibility to Pioglitazone] inhibits the reaction [Indican results in increased positive regulation of cellular senescence]], in Mesenchymal Stem Cells, Cells, Cultured (PMID 29734669)
- PRNP protein promotes the reaction [Pioglitazone promotes the reaction [Melatonin inhibits the reaction [Indican results in increased positive regulation of cellular senescence]]], in Mesenchymal Stem Cells, Cells, Cultured (PMID 29734669)
- Melatonin inhibits the reaction [bisphenol A results in increased positive regulation of intracellular estrogen receptor signaling pathway], in Mammary Glands, Human, Cell Line, Tumor (PMID 29330934)
- Melatonin inhibits the reaction [Hydrogen Peroxide results in decreased positive regulation of mitochondrial membrane potential], in Retinal Pigment Epithelium, Cell Line (PMID 30404999)
- MTNR1A mRNA promotes the reaction [Melatonin inhibits the reaction [Hydrogen Peroxide results in decreased positive regulation of mitochondrial membrane potential]], in Retinal Pigment Epithelium, Cell Line (PMID 30404999)
- Melatonin inhibits the reaction [Cadmium Chloride results in increased positive regulation of necroptotic process], in Lung, Epithelial Cells, Cell Line (PMID 35844137)
- luzindole inhibits the reaction [Melatonin inhibits the reaction [Methamphetamine results in increased positive regulation of NIK/NF-kappaB signaling]], in Neural Stem Cells, Cell Line, Tumor (PMID 26283214)
- Melatonin inhibits the reaction [Methamphetamine results in increased positive regulation of NIK/NF-kappaB signaling], in Neural Stem Cells, Cell Line, Tumor (PMID 26283214)
- Melatonin inhibits the reaction [cyfluthrin results in increased positive regulation of nitric oxide biosynthetic process], in Neural Stem Cells, Cell Line, Tumor (PMID 31330490)
- Melatonin inhibits the reaction [cyfluthrin results in increased positive regulation of reactive oxygen species biosynthetic process], in Neural Stem Cells, Cell Line, Tumor (PMID 31330490)
- Melatonin inhibits the reaction [Hydrogen Peroxide results in increased positive regulation of reactive oxygen species biosynthetic process], in Retinal Pigment Epithelium, Cell Line (PMID 30404999)
- Melatonin inhibits the reaction [[Hydrogen Peroxide results in increased positive regulation of reactive oxygen species biosynthetic process] which results in increased abundance of Superoxides], in Retinal Pigment Epithelium, Cell Line (PMID 30404999)
- MTNR1A mRNA promotes the reaction [Melatonin inhibits the reaction [Hydrogen Peroxide results in increased positive regulation of reactive oxygen species biosynthetic process]], in Retinal Pigment Epithelium, Cell Line (PMID 30404999)
- MTNR1A mRNA promotes the reaction [Melatonin inhibits the reaction [[Hydrogen Peroxide results in increased positive regulation of reactive oxygen species biosynthetic process] which results in increased abundance of Superoxides]], in Retinal Pigment Epithelium, Cell Line (PMID 30404999)
- Melatonin inhibits the reaction [Hydrogen Peroxide results in increased positive regulation of release of cytochrome c from mitochondria], in Retinal Pigment Epithelium, Cell Line (PMID 30404999)
- Melatonin inhibits the reaction [Cadmium Chloride results in increased reactive oxygen species biosynthetic process], in Lung, Epithelial Cells, Cell Line (PMID 35844137)
- Melatonin inhibits the reaction [Cisplatin results in increased reactive oxygen species biosynthetic process], in Hep G2 Cells (PMID 24799992)
- Melatonin inhibits the reaction [[aminomethylphosphonic acid (AMPA) affects reactive oxygen species metabolic process] which results in increased abundance of Reactive Oxygen Species], in Neurons, Cell Line, Tumor (PMID 31874349)
- Melatonin inhibits the reaction [[arsenite results in increased reactive oxygen species metabolic process] which results in increased abundance of Reactive Oxygen Species], in Urothelium, Cell Line, Transformed, Intracellular Space (PMID 36343453)
- Melatonin inhibits the reaction [Fingolimod Hydrochloride results in increased reactive oxygen species metabolic process], in Brain, Cell Line, Tumor (PMID 25939952)
- Melatonin results in decreased regulation of blood pressure, in Cardiovascular System (PMID 10235107, 12019357, 14732734)
- Melatonin affects the reaction [Tetradecanoylphorbol Acetate affects regulation of membrane potential], in Neutrophils (PMID 9468117)
- [Air Pollutants affects regulation of metabolic process] which affects the abundance of Melatonin, in Serum, Feces (PMID 38123012)
- DNM1L protein inhibits the reaction [Melatonin inhibits the reaction [Rotenone affects regulation of mitochondrial membrane potential]], in Neurons, Cell Line, Tumor, Mitochondria (PMID 29183837)
- Melatonin affects regulation of mitochondrial membrane potential, in HL-60 Cells (PMID 19552762)
- Melatonin inhibits the reaction [Cadmium affects regulation of mitochondrial membrane potential], in Hep G2 Cells, Mitochondria (PMID 25159133)
- Melatonin inhibits the reaction [Cadmium Chloride affects regulation of mitochondrial membrane potential], in Hep G2 Cells, Mitochondria (PMID 25159133)
- Melatonin inhibits the reaction [Rotenone affects regulation of mitochondrial membrane potential], in Neurons, Cell Line, Tumor, Mitochondria (PMID 29183837)
- Melatonin promotes the reaction [Hydrogen Peroxide affects regulation of mitochondrial membrane potential], in HL-60 Cells (PMID 21431366)
- DNM1L protein inhibits the reaction [Melatonin inhibits the reaction [Rotenone results in increased release of cytochrome c from mitochondria]], in Neurons, Cell Line, Tumor (PMID 29183837)
- Melatonin inhibits the reaction [Rotenone results in increased release of cytochrome c from mitochondria], in Neurons, Cell Line, Tumor (PMID 29183837)
- Melatonin inhibits the reaction [EPO protein results in increased response to oxidative stress], in Blood (PMID 11273875)
- Melatonin inhibits the reaction [Ferric Oxide, Saccharated results in increased response to oxidative stress], in Blood (PMID 11273875)
- Melatonin promotes the reaction [cumene hydroperoxide results in increased response to oxidative stress], in Erythrocytes (PMID 9626573)
- Melatonin promotes the reaction [Hydrogen Peroxide results in increased response to oxidative stress], in Erythrocytes (PMID 9626573)
- Melatonin results in decreased response to oxidative stress, in Blood (PMID 14966737, 21138476)
- 15-Hydroxy-11 alpha,9 alpha-(epoxymethano)prosta-5,13-dienoic Acid inhibits the reaction [Melatonin results in decreased stem cell fate specification], in A549 Cells (PMID 30421542)
- 2,4,6-trimethyl-N-(meta-3-trifluoromethylphenyl)benzenesulfonamide inhibits the reaction [Melatonin results in decreased stem cell fate specification], in A549 Cells (PMID 30421542)
- 2-amino-4-(3,4-(methylenedioxy)benzylamino)-6-(3-methoxyphenyl)pyrimidine inhibits the reaction [Melatonin results in decreased stem cell fate specification], in A549 Cells (PMID 30421542)
- Melatonin results in decreased stem cell fate specification, in A549 Cells (PMID 30421542)
- Melatonin results in decreased stem cell fate specification, in Lung, Cell Line, Tumor (PMID 30421542)
- N-caproylsphingosine inhibits the reaction [Melatonin results in decreased stem cell fate specification], in A549 Cells (PMID 30421542)
- TWIST1 protein affects the reaction [Melatonin results in decreased stem cell fate specification], in A549 Cells (PMID 30421542)
- Melatonin inhibits the reaction [bisphenol A results in decreased superoxide dismutase activity], in Colon, Cell Line (PMID 36633214)
- [Melatonin co-treated with ortho-topolin riboside] affects taurine metabolic process, in A549 Cells (PMID 38325522)
- [Melatonin co-treated with ortho-topolin riboside] affects taurine metabolic process, in Lung, Cell Line, Tumor (PMID 38325522)
- [[Melatonin co-treated with ortho-topolin riboside] affects taurine metabolic process] which results in decreased abundance of hypotaurine, in A549 Cells (PMID 38325522)
- [[Melatonin co-treated with ortho-topolin riboside] affects taurine metabolic process] which results in increased abundance of hypotaurine, in Lung, Cell Line, Tumor (PMID 38325522)
- [Melatonin co-treated with ortho-topolin riboside] affects uracil metabolic process, in A549 Cells (PMID 38325522)
- [Melatonin co-treated with ortho-topolin riboside] affects uracil metabolic process, in Lung, Cell Line, Tumor (PMID 38325522)
- [[Melatonin co-treated with ortho-topolin riboside] affects uracil metabolic process] which affects the abundance of Uracil, in Lung, Cell Line, Tumor (PMID 38325522)
- [[Melatonin co-treated with ortho-topolin riboside] affects uracil metabolic process] which results in decreased abundance of Uracil, in A549 Cells (PMID 38325522)
- [Doxorubicin co-treated with Melatonin] results in decreased wound healing, spreading of cells, in Caco-2 Cells (PMID 33507000)
- Melatonin inhibits the reaction [ESR1 protein results in decreased wound healing, spreading of cells], in Liver, Cell Line, Tumor (PMID 26990689)
- Melatonin inhibits the reaction [[Estradiol co-treated with ESR1 protein] results in decreased wound healing, spreading of cells], in Liver, Cell Line, Tumor (PMID 26990689)
- Melatonin results in decreased wound healing, spreading of cells, in Caco-2 Cells (PMID 33507000)
